Text mining of the figure suggests these Homo sapiens genes: GNG13, AKT2

Caption: Altered methylation of genes in the cholinergic synapse pathway. Depiction of genes involved in cholinergic signaling. Green represents genes hypermethylated in the reduced cognition group, red represents genes hypomethylated in the reduced cognition group, and grey represents genes without differential methylation. Blue circles represent acetylcholine, orange circles represent potassium, and purple circles represent calcium.
Paper: Altered Hippocampal Epigenetic Regulation Underlying Reduced Cognitive Development in Response to Early Life Environmental Insults. Kyle M. Schachtschneider, et al. Genes (Basel). 2020 Feb;11(2):162. PMC7074491, F6
Pathway figure: Altered methylation of genes in the cholinergic synapse pathway
